Transcription factor: XRCC5 (X-ray repair cross complementing 5)
Species: Homo sapiens
Database: TRRUST v2
Content: regulatory links found by sentence-based text mining and checked by hand

Repressed targets (1):
- ETS1 (ETS proto-oncogene 1, transcription factor): PMID 19836356

Targets, direction not stated (2):
- ERBB2 (erb-b2 receptor tyrosine kinase 2): PMID 22899247
- CD40 (CD40 molecule): PMID 17031478
